Organism: Ruminiclostridium cellulolyticum (strain ATCC 35319 / DSM 5812 / JCM 6584 / H10) (Clostridium cellulolyticum)

Sub-pathway: 5-aminolevulinate from L-glutamyl-tRNA(Glu)
Step 2 of 2: Glutamate-1-semialdehyde 2,1-aminomutase, gene hemL (Ccel_1280), UniProt B8I0R1, EC 5.4.3.8
  (S)-4-amino-5-oxopentanoate = 5-aminolevulinate [RHEA:14265]
  Cofactors: pyridoxal 5'-phosphate
  Location: Cytoplasm
  Evidence for the pathway: by sequence model

Sub-pathway: coproporphyrinogen-III from 5-aminolevulinate
Step 2 of 4: Porphobilinogen deaminase, gene hemC (Ccel_1277), UniProt B8I0Q8, EC 2.5.1.61
  4 porphobilinogen + H2O = hydroxymethylbilane + 4 NH4(+) [RHEA:13185]
  Cofactors: dipyrromethane
  Function: Tetrapolymerization of the monopyrrole PBG into the hydroxymethylbilane pre-uroporphyrinogen in several discrete steps.
  Evidence for the pathway: by sequence model

Pathway: protoporphyrin-IX biosynthesis (porphyrin-containing compound metabolism) in Ruminiclostridium cellulolyticum (strain ATCC 35319 / DSM 5812 / JCM 6584 / H10) (Clostridium cellulolyticum).
